MNXR153060: Beta-1,3-galactosyltransferase 4

Reaction: UDP (MNXM1102128) + GD1b (MNXM727123) = UDP-alpha-D-galactose (MNXM1104754) + GD2 (MNXM736167)
Not balanced or not checked.
EC numbers: 2.4.1.62 (ganglioside galactosyltransferase)

The same reaction in each source database:
- BiGG B3GALT43g_cho (Beta-1,3-galactosyltransferase 4): H+ + UDP C9H11N2O12P2 + GD1b = UDPgalactose + GD2
